A biosynthetic gene cluster
Organism: Corallococcus coralloides (NCBI taxon 184914)
Biosynthetic class: NRPS, Type I; PKS
Locus: KY646191.1
Annotation: completeness unknown, quality questionable.

Genes, in cluster order
- phaJ (AQW44896.1): phenylpyruvate dehydrogenase complex, E1 component, subunit alpha
- phaI (AQW44897.1): phenylpyruvate dehydrogenase complex, E1 component, subunit beta. predicted role: biosynthetic, additional
- phaH (AQW44895.1): phenylpyruvate dehydrogenase complex, E2 component and acyl carrier protein. predicted role: biosynthetic, additional; domain order PKS_PP
- phaG (AQW44889.1): polyketide synthase. predicted role: biosynthetic; domain order PKS_KS(Hybrid-KS) - PKS_AT - PKS_DH - PKS_ER - PKS_KR - ACP
- phaF (AQW44892.1): polyketide synthase. predicted role: biosynthetic; domain order PKS_KS(Hybrid-KS) - PKS_AT - PKS_DH - PKS_KR - PKS_PP
- phaE (AQW44893.1): polyketide synthase. predicted role: biosynthetic; domain order PKS_KS(Hybrid-KS) - PKS_AT - PKS_DH2 - PKS_KR - PKS_PP
- phaD (AQW44891.1): polyketide synthase. predicted role: biosynthetic; domain order PKS_KS(Hybrid-KS) - PKS_AT - PKS_DH - PKS_KR - PKS_PP
- phaC (AQW44888.1): polyketide synthase. predicted role: biosynthetic; domain order PKS_KS(Hybrid-KS) - PKS_AT - PKS_DH - PKS_KR - ACP - PKS_KS(Hybrid-KS) - PKS_AT - PKS_KR - ACP - PKS_KS(Hybrid-KS) - PKS_AT - PKS_DH - PKS_KR - PKS_PP
- phaB (AQW44890.1): polyketide synthase. predicted role: biosynthetic; domain order PKS_KS(Hybrid-KS) - PKS_AT - PKS_DH2 - PKS_ER - PKS_KR - PKS_PP
- phaA (AQW44894.1): non-ribosomal peptide synthetase. predicted role: biosynthetic; domain order Condensation_LCL - AMP-binding - PCP - TD

References: PMID 28098952

This cluster makes phenalamide (MIBiG BGC0001737).

Compounds
- phenalamide: C32H45NO3, 491.3399 Da; SMILES CC(CCC1=CC=CC=C1)/C=C(\C)/C(C(C)/C=C(\C)/C=C/C=C\C=C\C=C(/C)\C(=O)NC(C)CO)O